DNA (cytosine-5-)-methyltransferase (HhaI) (EC 2.1.1.37): catalytic mechanism

Methyl transferase (MTase) M. Hhal is an m5C-MTase that forms part of a type II restriction-modification system from Haemophilus haemolyticus. The enzyme recognises the specific tetranucleotide sequence, 5-GCGC-3. DNA methylation is found in diverse organisms ranging from bacteria to mammals and plants. Cytosine-5-methyltransferases (m5CMTases) are involved in a variety of biological processes in prokaryotes and eukaryotes by catalysing the transfer of a methyl group from S-adenosyl- L-methionine (AdoMet) to the C5 position of cytosine. MTases exist as a component of restriction and modification systems in bacteria.
Reference protein: Type II methyltransferase M.HhaI, hhaIM (P05102) of Haemophilus parahaemolyticus
Reaction: S-adenosyl-L-methionine zwitterion (CHEBI:59789) + 2'-deoxycytidine 5'-monophosphate(1-) residue (CHEBI:85452) => S-adenosyl-L-homocysteine zwitterion (CHEBI:57856) + 5-methyl dCMP(1-) residue (CHEBI:85454) + hydron (CHEBI:15378)

Mechanism proposal 1 (rating 3 of 3): The ring of cytosine is delivered to the active site by "flipping" the base out of the helix and replacing inter-helix hydrogen bond interactions with protein-helix interactions [PMID:8293469, DOI:10.1021/ja00079a047]. The nucleophile deprotonated Cys81 attacks the C6 position of the cytosine. The negative charge on C5 then demethylates S-adenosyl-L-methionine, subsequent deprotonation of the C positions reforms the double bond and releases the enzyme, methylated DNA and S-adenosyl-L-homocysteine.
Step 1. The cytosine ring is thought to exist in the N4 amine, O3 enol tautomer [PMID:20471982]. The catalytic Cys81 is deprotonated by the substrate-cofactor DNA phosphate group.
Step 2. The cysteine thiolate attacks at the C6 position of the cytosine ring. The electrophilicity of this carbon is increased through interactions with Arg163 and Arg165, as shown by computational calculations [PMID:20471982].
Step 3. The carbanion residing on C5 attacks the methyl group of SAM. This results in methylation of the cytosine ring.
Step 4. Elimination of the Cys81 side chain involves interactions with a bridging water molecule which facilitates the elimination of the syn related proton, leaving a double bond.
Chemical components: bimolecular nucleophilic addition, enzyme-substrate complex formation, overall product formed, bimolecular nucleophilic substitution, bimolecular elimination, proton relay, native state of enzyme regenerated, rate-determining step, enzyme-substrate complex cleavage, overall reactant used, intermediate formation, proton transfer
References: (PMID:11283006); doi:10.1021/ja00079a047; (PMID:20471982); (PMID:8293469); doi:10.1021/acscatal.6b00394

Catalytic residues:
- Glu119 (Glu119 in PDB 1mht chain A, CATH 3.40.50.150): attractive charge-charge interaction, electrostatic stabiliser, hydrogen bond acceptor, increase electrophilicity
- Cys81 (Cys81 in PDB 1mht chain A, CATH 3.40.50.150): covalently attached, hydrogen bond acceptor, nucleofuge, nucleophile, polar interaction, proton acceptor, proton donor
- Arg163 (Arg163 in PDB 1mht chain A, CATH 3.40.50.150): attractive charge-charge interaction, electrostatic stabiliser, hydrogen bond donor, increase electrophilicity
- Arg165 (Arg165 in PDB 1mht chain A, CATH 3.40.50.150): attractive charge-charge interaction, electrostatic stabiliser, hydrogen bond donor, increase electrophilicity
